Fatty acid biosynthesis in Bacillus cereus (strain ATCC 14579 / DSM 31 / CCUG 7414 / JCM 2152 / NBRC 15305 / NCIMB 9373 / NCTC 2599 / NRRL B-3711)

Class: Lipid metabolism

Member: Acyl carrier protein, gene acpP (BC_3848), UniProt Q819V7
  Location: Cytoplasm
  Function: Carrier of the growing fatty acid chain in fatty acid biosynthesis.
  Evidence for the pathway: by sequence model
Member: Beta-ketoacyl-[acyl-carrier-protein] synthase III 1, gene fabH1 (BC_1173), UniProt Q81GM0, EC 2.3.1.180
  malonyl-[ACP] + acetyl-CoA + H(+) = 3-oxobutanoyl-[ACP] + CO2 + CoA [RHEA:12080]
  Location: Cytoplasm
  Evidence for the pathway: by sequence model
Member: Beta-ketoacyl-[acyl-carrier-protein] synthase III 2, gene fabH2 (BC_1760), UniProt Q81F42, EC 2.3.1.180
  malonyl-[ACP] + acetyl-CoA + H(+) = 3-oxobutanoyl-[ACP] + CO2 + CoA [RHEA:12080]
  Location: Cytoplasm
  Function: Catalyzes the condensation reaction of fatty acid synthesis by the addition to an acyl acceptor of two carbons from malonyl-ACP. Catalyzes the first condensation reaction which initiates fatty acid synthesis and may therefore play a role in governing the total rate of fatty acid production. Possesses both acetoacetyl-ACP synthase and acetyl transacylase activities. Its substrate specificity determines the biosynthesis of branched-chain and/or straight-chain of fatty acids.
  Evidence for the pathway: by sequence model
Member: Enoyl-[acyl-carrier-protein] reductase [NADH] FabI, gene fabI (BC_1216), UniProt Q81GI3, EC 1.3.1.9
  a 2,3-saturated acyl-[ACP] + NAD(+) = a (2E)-enoyl-[ACP] + NADH + H(+) [RHEA:10240]
  Function: Catalyzes the reduction of a carbon-carbon double bond in an enoyl moiety that is covalently linked to an acyl carrier protein (ACP). Involved in the elongation cycle of fatty acid which are used in the lipid metabolism (By similarity).
